Ornithine (cpd00064) in ModelSEED biochemistry

formula C5H13N2O2, charge 1, mass 133.0; SMILES [NH3+]CCC[C@H]([NH3+])C(=O)[O-]; InChIKey AHLPHDHHMVZTML-BYPYZUCNSA-O

Synonyms: (2S)-2,5-diaminopentanoic acid; (2S)-2,5-diammoniopentanoate; (S)-2,5-Diaminopentanoate; (S)-2,5-Diaminopentanoic acid; (S)-2,5-Diaminovaleric acid; (S)-2,5-diaminopentanoate; (S)-2,5-diaminopentanoic acid; (S)-2,5-diaminovaleric acid

KEGG C00077; MetaCyc L-ORNITHINE; ChEBI 46911; BiGG orn, orn__L

Formed in:
- H2O + L-Arginine => Ornithine + Urea (rxn00394, EC 3.5.3.1)
- Glycine + L-Arginine <=> Ornithine + Glycocyamine (rxn00404, EC 2.1.4.1)
- H2O + 2 H+ + Citrulline => CO2 + NH3 + Ornithine (rxn00465, EC 3.5.1.20)
- H2O + NADP + N5-(L-1-Carboxyethyl)-L-ornithine <=> NADPH + Pyruvate + Ornithine + H+ (rxn00466, EC 1.5.1.24)
- H2O + N-Acetylornithine <=> Acetate + Ornithine (rxn00469, EC 3.5.1.14, 3.5.1.16)
- L-Arginine + GABA <=> Ornithine + 4-Guanidinobutanoate (rxn01461, EC 2.1.4.1)
- L-Glutamate + N-Acetylornithine <=> Ornithine + N-Acetyl-L-glutamate (rxn01636, EC 2.3.1.35)
- L-Arginine + D-Serine => Ornithine + D-Lombricine (rxn02047)
- L-Arginine + 1-Amino-1-deoxy-scyllo-inositol 4-phosphate <=> Ornithine + N-Amidino-scyllo-inosamine 4-phosphate (rxn02488, EC 2.1.4.2)
- L-Arginine + N1-Amidinostreptamine 6-phosphate <=> Ornithine + H+ + Streptidine 6-phosphate (rxn03836)
- H2O [inside] + ATP [inside] + Ornithine [outside] => ADP [inside] + Phosphate [inside] + Ornithine [inside] + H+ [inside] (rxn05156, EC 3.6.3.21)
- Ornithine [outside] + H+ [outside] <=> Ornithine [inside] + H+ [inside] (rxn05628)
- L-Glutamate + 3,4-Dihydro-2H-Pyrrole-2-carboxylate => 2-Oxoglutarate + Ornithine (rxn05886)
- L-Arginine [outside] + Ornithine [inside] <=> L-Arginine [inside] + Ornithine [outside] (rxn08153)
- Ornithine [inside] <=> Ornithine [outside] (rxn09048)
- Ornithine [inside] + Putrescine [outside] <=> Ornithine [outside] + Putrescine [inside] (rxn09214)
- Ornithine [outside] + H+ [inside] <=> Ornithine [inside] + H+ [outside] (rxn09731)
- L-Arginine + Taurine <=> Ornithine + Taurocyamine (rxn14301, EC 2.1.4.1)
- L-Lysine + L-Arginine <=> Ornithine + Homoarginine (rxn23362)
- Citrulline => CO2 + NH3 + Ornithine (rxn30630)
- L-Arginine + 1D-1-Guanidino-3-amino-1,3-dideoxy-scyllo-inositol 6-phosphate <=> Ornithine + Streptidine 6-phosphate (rxn39506)
- H2O + N-(omega)-Hydroxyarginine => Ornithine + Hydroxyurea (rxn40260, EC 3.5.3.25)
- H2O + Dipeptides-With-C-Terminal-Ornithine <=> Ornithine + Amino-Acids-20 (rxn42487, EC 3.4.13.4)
- H2O + L-hydroxyarginine => Ornithine + Hydroxyurea (rxn46320, EC 3.5.3.25)
- H2O + LysW-L-ornithine <=> Ornithine + alpha-Aminoadipate carrier protein LysW (rxn47731)
- H2O + [amino-group carrier protein]-C-terminal-gamma-(L-ornithyl)-L-glutamate <=> Ornithine + [amino-group carrier protein]-C-terminal-L-glutamate (rxn53348)
- H2O + beta-alanyl-L-ornithine <=> Ornithine + beta-Alanine (rxn54692)
- H2O + N(2)-(4-aminobutanoyl)-L-ornithine <=> Ornithine + GABA (rxn54694)
- Ornithine [outside] + H+ [inside] + Citrulline [inside] <=> Ornithine [inside] + H+ [outside] + Citrulline [outside] (rxn56995)
- L-Lysine [inside] + Ornithine [outside] <=> L-Lysine [outside] + Ornithine [inside] (rxn56996)
- Ornithine [outside] + H+ [inside] + L-Histidine [inside] <=> Ornithine [inside] + H+ [outside] + L-Histidine [outside] (rxn56997)
- Ornithine [outside] + Homoarginine [inside] <=> Ornithine [inside] + Homoarginine [outside] (rxn56998)
- L-Arginine + (4E,6E,9S,10E)-12-guanidino-9-hydroxy-10-methyl-3-oxododeca-4,6,10-trienoyl-[CyrF PKS] <=> Ornithine + Polyketide-ACP-Proteins + desulfo-7-deoxycylindrospermopsin (rxn57767)
- 2 H2O + L-Arginine + 2 H+ => CO2 + 2 NH3 + Ornithine (rxn57938)
- H2O + Citrulline => Ornithine + Carbamate (rxn59508)
Consumed in:
- Ornithine + 2 Benzoyl-CoA <=> 2 CoA + 2 H+ + L-Ornithuric acid (rxn00464, EC 2.3.1.127)
- 2-Oxoglutarate + Ornithine <=> L-Glutamate + L-Glutamate5-semialdehyde (rxn00467, EC 2.6.1.13)
- 2-Oxoglutarate + Ornithine <=> H2O + L-Glutamate + H+ + 3,4-Dihydro-2H-Pyrrole-2-carboxylate (rxn00468, EC 2.6.1.13, 2.6.1.68)
- Ornithine + H+ => CO2 + Putrescine (rxn00470, EC 4.1.1.17)
- Ornithine => NH3 + L-Proline (rxn00471, EC 4.3.1.12)
- Ornithine <=> D-Ornithine (rxn00472, EC 5.1.1.10, 5.1.1.12)
- Ornithine + Carbamoylphosphate <=> Phosphate + H+ + Citrulline (rxn01019, EC 2.1.3.3)
- 2-Oxoglutarate + Ornithine <=> L-Glutamate + 2-Oxo-5-aminovalerate (rxn02325, EC 2.6.1.8)
- Ornithine + Streptidine 6-phosphate => L-Arginine + N-Amidino-scyllo-inosamine 4-phosphate (rxn03803)
- Ornithine + 2-Oxo acid <=> L-Glutamate5-semialdehyde + L-Amino acid (rxn05981, EC 2.6.1.13)
- 2-Oxoglutarate + Ornithine <=> H2O + L-Glutamate + H+ + 1-Pyrroline-5-carboxylate (rxn15055, EC 2.6.1.13)
- Ornithine + 2-Oxo-carboxylates <=> L-Glutamate5-semialdehyde + Amino-Acids-20 (rxn20494, EC 2.6.1.13)
- O2 + Ornithine + H+ => H2O + N5-hydroxy-L-ornithine (rxn21419)
- Ornithine + (R)-3-Hydroxyacyl-[acyl-carrier protein] <=> ACP + LYSO-ORNITHINE-LIPIDS (rxn22899, EC 2.3.1.-, 2.3.2.30)
- Ornithine => L-N-delta-acetylornithine (rxn23093, EC 2.3.1.-)
- Ornithine + Succinyl-CoA <=> CoA + H+ + N2-Succinyl-L-ornithine (rxn24306, EC 2.3.1.109)
- 4 ATP + Ornithine + L-Leucine + L-Proline + L-Valine + (3R)-3-amino-4-phenylbutan-2-one-[NRPS-pcp] <=> 4 PPi + 4 AMP + 4 H+ + 5-amino-2-(2-{[1-(2-amino-3-phenylpropanoyl)pyrrolidin-2-yl]formamido}-3-methylbutanamido)-N-(5-methyl-2-oxohexan-3-yl)pentanamide-[acp] (rxn25765)
- Ornithine + 4-methylthio 2-oxobutyrate <=> L-Methionine + L-Glutamate5-semialdehyde (rxn38905, EC 2.6.1.13)
- Glyoxalate + Ornithine <=> Glycine + L-Glutamate5-semialdehyde (rxn38906, EC 2.6.1.13)
- Pyruvate + Ornithine <=> L-Alanine + L-Glutamate5-semialdehyde (rxn38907, EC 2.6.1.13)
- Ornithine + p-hydroxyphenylpyruvate <=> L-Tyrosine + L-Glutamate5-semialdehyde (rxn38908, EC 2.6.1.13)
- Acetyl-CoA + Ornithine <=> CoA + H+ + L-N-delta-acetylornithine (rxn41978)
- NADPH + 2-Oxoglutarate + Ornithine + H+ <=> H2O + NADP + D-Ornaline (rxn42645)
- NADPH + O2 + Ornithine => H2O + NADP + N5-hydroxy-L-ornithine (rxn42682, EC 1.14.13.195)
- O2 + Ornithine + NADH-P-OR-NOP <=> H2O + N5-hydroxy-L-ornithine + NAD-P-OR-NOP (rxn43345, EC 1.14.13.196)
- ATP + Ornithine + CPD-17732 <=> ADP + Phosphate + H+ + CPD-17733 (rxn47385)
- Ornithine + a 2-oxocarboxylate <=> L-Glutamate5-semialdehyde + L-Amino acid (rxn48866)
- Ornithine + a (3R)-hydroxyacyl-[ACP] <=> H+ + ACP + a lyso-ornithine lipid (rxn49364)
- O2 + 2-Oxoglutarate + Ornithine => CO2 + Succinate + (3S)-3-hydroxy-L-ornithine (rxn51281)
- NADH + O2 + Ornithine => H2O + NAD + N5-hydroxy-L-ornithine (rxn51402)
- ATP + Ornithine + beta-Alanine <=> ADP + Phosphate + H+ + beta-alanyl-L-ornithine (rxn54689)
- H2O + O2 + Ornithine => NH3 + H2O2 + 2-Oxo-5-aminovalerate (rxn55017)
- Ornithine + Canavanine <=> L-Arginine + H+ + Canaline (rxn55257)
- 12 ATP + L-Glutamate + L-Lysine + L-Aspartate + Ornithine + L-Phenylalanine + L-Cysteine + L-Leucine + L-Histidine + L-Asparagine + 3 L-Isoleucine => H2O + 12 PPi + 12 AMP + 12 H+ + Bacitracin A (rxn56737)